Mechanism by which GPX3 is involved in maintaining the stemness of OCSCs in the TME
Advances in the role of GPX3 in ovarian cancer (Review). Danbo Geng, et al. Int J Oncol. 2024 Mar;64(3). PMC10836493, F3

Schematic diagram of the mechanism by which GPX3 is involved in maintaining the stemness of OCSCs in the TME. (A) GPX3 is implicated in signaling pathways that are pertinent to the initiation and progression of cancer. Additionally, GPX3 plays a protective role in ovarian cancer cells by mitigating the detrimental effects of exogenous oxidant damage through the scavenging of ROS. (B) Ovarian cancer cells establish interactions with the peritoneal mesothelium by means of specific markers, which are recognized by HA receptors located on the mesothelial membrane. This recognition leads to the adhesion of the cancer cells to the mesothelium, promoting tumor cell metastasis. (C) GPX3 can support the survival of OCSCs within the intricate TME by protecting them from cell death induced by iron transport through the provision of exogenous fatty acids such as palmitoleic and oleic acids. Additionally, the self-renewal capacity of OCSCs is influenced by the degree of unsaturated fatty acids, which modulate their stemness via the Wnt/β-catenin signaling pathway. (D) Ascites from patients with ovarian cancer induce the differentiation of monocytes into TAMs through the action of LIF and IL-6 factors, which stimulate the release of EGF, which in turn activates the EGFR-ERK pathway. Activation of this pathway leads to the upregulation of VEGF, which promotes angiogenesis and maintains the stemness of OCSCs. ROS, reactive oxygen species; mRNA, messenger RNA; GPX3, glutathione peroxidase 3; NF-κB, nuclear factor-κB; Wnt, Wingless; PI3K, phosphatidylinositol 3-kinase; Akt, protein kinase B; CD44, membrane adhesion glycoprotein; ITGβ1, recombinant integrin β1; RHAMM, hyaluronic acid receptor; OCSC, ovarian cancer stem cell; SCD, stearoyl CoA desaturase; TME, tumor microenvironment; TAM, tumor-associated macrophage; LIF, leukemia inhibitory factor; IL-6, interleukin-6; EGF, epidermal growth factor; EGFR, epidermal growth factor receptor; ERK, extracellular regulated protein kinase; VEGF, vascular endothelial growth factor

Possible Homo sapiens genes, matched automatically to the figure's text: GPX3, SCD, TAM, TG, CD44
